Reaction: O2 + alpha-Linolenate <-> Hydroperoxylinolenic acid (SABIO-RK)

Fusarium oxysporum: With incorporation of two atoms of oxygen (EC 1.13.11), FOXB_09004 (F9FRH4). Source: Manganese lipoxygenase of F. oxysporum and the structural basis for biosynthesis of distinct 11-hydroperoxy stereoisomers (PMID 26113537).
  alpha-Linolenate + O2 => Hydroperoxylinolenic acid; rate law Michaelis-Menten; recombinant; pH 9; kcat 0.0015 ± 0.0003333 s^-1, concentration(unknown compound) 6e-07 M, concentration(alpha-Linolenate) 0.0001 M
Phaseolus vulgaris: linoleate 13S-lipoxygenase (EC 1.13.11.12), LOXA (P27480). Source: Characterization of a membrane-associated apoplastic lipoxygenase in Phaseolus vulgaris L (PMID 15752687).
  alpha-Linolenate + O2 => Hydroperoxylinolenic acid; tissue hypocotyl; rate law Michaelis-Menten; pH 6, 25 °C; Km(alpha-Linolenate) 0.0014 M, Vmax 0.002603 M s^-1, concentration(alpha-Linolenate) 0.00025 to 0.00125 M
Pyricularia oryzae: With incorporation of two atoms of oxygen (EC 1.13.11), MGG_08499 (G4NAP4). Source: Expression and characterization of manganese lipoxygenase of the rice blast fungus reveals prominent sequential lipoxygenation of α-linolenic acid (PMID 26264916).
  O2 + alpha-Linolenate => Hydroperoxylinolenic acid; cofactor Mn2+; rate law Michaelis-Menten; recombinant; pH 9, 21 °C; kcat 3.9 ± 0.39 s^-1, concentration(alpha-Linolenate) 1e-05 to 0.0001 M, concentration(O2) 0.00025 M, Km(alpha-Linolenate) 1.2e-05 ± 6e-06 M